Organism: Mus musculus
Source: miRTarBase
Content: experimentally tested microRNA to target interactions; genes are those of the organism named

Repressed targets with strong evidence (7):
- Atg16l1 (autophagy related 16 like 1): ELISA, Immunofluorescence, Luciferase reporter assay, Microarray, qRT-PCR, Western blotting; PMID 33022049
- Atxn1 (ataxin 1): Western blot; PMID 18758459
- Il6st (interleukin 6 signal transducer): 3'-Seq, Luciferase reporter assay, Next Generation Sequencing (NGS); PMID 26416483
- Irf1 (interferon regulatory factor 1): 3'-Seq, Luciferase reporter assay, Next Generation Sequencing (NGS); PMID 26416483
- Meox2 (mesenchyme homeobox 2): Western blot;qRT-PCR; PMID 21753805
- Trim37 (tripartite motif-containing 37): Luciferase reporter assay, Western blotting, qRT-PCR (site UGUUCUCUUAACAGCUUGCACUU); PMID 35155276
- Zfpm2 (zinc finger protein, multitype 2): Luciferase reporter assay, Northern blot, Western blot (site UUCUUGUGUAGCACAUAUGGUUUGCACUGUA); PMID 19582148

Weak evidence from HITS-CLIP, PMID 21258322 (3):
Homez Inpp5e Map3k12

Weak evidence from HITS-CLIP, PMID 23142080 (3):
- Nfia (nuclear factor I/A)
- Fgfr1op2 (FGFR1 oncogene partner 2)
- Timp2 (tissue inhibitor of metalloproteinase 2)

Weak evidence from HITS-CLIP, PMID 23597149 (2):
Mup7, Mup13

Weak evidence from HITS-CLIP, PMID 25083871 (6):
- Acbd5 (acyl-Coenzyme A binding domain containing 5)
- Arrdc3 (arrestin domain containing 3)
- Kdm2a (lysine (K)-specific demethylase 2A)
- Snx27 (sorting nexin family member 27)
- Tmem25 (transmembrane protein 25)
- Ubap2l (ubiquitin-associated protein 2-like)

microRNA: mmu-miR-130a-3p
